Prr33 (MGI:MGI:3642289)
Organism: Mus musculus
Type: Gene Ontology causal activity model

Annotated activities:
- Prr33 acts causally upstream of or within response to wounding [PMID 24917243]
- Prr33 has no recorded molecular function [GO_REF:0000015]
Other statements:
- Prr33 has no recorded location [GO_REF:0000015]